Curated chemical-gene interactions, Comparative Toxicogenomics Database
Organism: Nucella lapillus

The compound results in increased activity of protein:
- RXRA (PMID 30639747)

Interactions in context:
- [RAR protein mutant form binds to RXRA protein] which results in decreased susceptibility to the compound (PMID 30639747)
- RAR protein mutant form results in increased susceptibility to the compound (PMID 30639747)
- the compound results in increased activity of [RAR protein binds to RXRA protein] (PMID 30639747)

Effects on cell and tissue processes:
- [the compound results in increased activity of [RAR protein binds to RXRA protein]] which results in increased negative regulation of DNA-templated transcription, in COS Cells (PMID 30639747)
- [the compound results in increased activity of RXRA protein] which results in increased positive regulation of DNA-templated transcription, in COS Cells (PMID 30639747)

Compound: Tretinoin (MeSH D014212)
